MNXR174718: monosaccharide-transporting ATPase

Reaction: H(+) (MNXM1) [side 1] + ADP (MNXM40333) [side 1] + beta-D-glucuronate (MNXM728682) [side 1] + phosphate (MNXM9) [side 1] = ATP (MNXM3) [side 1] + beta-D-glucuronate (MNXM728682) [side 2] + H2O (WATER) [side 1]
Mass and charge balanced. Transport between compartments.
Compounds:
- H(+) (MNXM1; mnx:PROTON), H, charge 1, SMILES [H+]
- ADP (MNXM40333; chebi:456216), C10H12N5O10P2, charge -3, SMILES NC1=NC=NC2=C1N=CN2[C@@H]1O[C@H](COP(=O)([O-])OP(=O)([O-])[O-])[C@@H](O)[C@H]1O
- beta-D-glucuronate (MNXM728682; chebi:85313), C6H9O7, charge -1, SMILES O=C([O-])[C@H]1O[C@@H](O)[C@H](O)[C@@H](O)[C@@H]1O
- phosphate (MNXM9; chebi:43474), HO4P, charge -2, SMILES [H]OP(=O)([O-])[O-]
- ATP (MNXM3; chebi:30616), C10H12N5O13P3, charge -4, SMILES NC1=NC=NC2=C1N=CN2[C@@H]1O[C@H](COP(=O)([O-])OP(=O)([O-])OP(=O)([O-])[O-])[C@@H](O)[C@H]1O
- H2O (WATER; mnx:WATER), H2O, charge 0, SMILES [H]O[H]
EC numbers: 3.6.3.17 (Transferred entry: 7.5.2.8)

The same reaction in each source database:
- ModelSEED rxn18396 (monosaccharide-transporting ATPase; 3.6.3.17-RXN.ce.metaexp.CPD-12521_CPD-12521; ATP phosphohydrolase (monosaccharide-importing)): H2O [inside] + ATP [inside] + beta-D-Glucuronic acid [outside] = ADP [inside] + Phosphate [inside] + H+ [inside] + beta-D-Glucuronic acid [inside]
